Models for biosynthetic pathways of PEN3 substrates and deduced allele-specific PEN3 transport activities in pen3 plants
Mutant Allele-Specific Uncoupling of PENETRATION3 Functions Reveals Engagement of the ATP-Binding Cassette Transporter in Distinct Tryptophan Metabolic Pathways. Xunli Lu, et al. Plant Physiol. 2015 Jul;168(3):814-827. PMC4741342, F7

Models for biosynthetic pathways of PEN3 substrates and deduced allele-specific PEN3 transport activities in pen3 plants. A, PEN3 activities in the efflux of different Trp-derived metabolites upon attack by pathogenic fungi, including bioactive products of the CYP81F2/PEN2 pathway (4OH-X) against nonadapted powdery mildews and unknown metabolites (Y) for resistance against P. cucumerina. Dashed lines indicate putative steps and enzymatic components. DMT, O-demethyltransferase; 4OHI3G, 4-hydroxy-indol-3-ylmethyl glucosinolate; UGT, UDP-glucosyltransferase. B, Allele-specific uncoupling of a subset of PEN3 functions. Wild-type PEN3 transports -derived products (yellow triangles), (green squares), and unknown substrates linked to hyperaccumulation (blue circles). Differential hyperaccumulation of these compounds in the indicated genotypes is shown. *, Substitutions in mutant PEN3 variants.

Possible Homo sapiens genes, matched automatically to the figure's text: TYRP1, PSENEN, DMTN
